Signalling family: Melatonin signalling
Organism: Homo sapiens
Source: CellChatDB v2

Ligand -> receptor pairs (+ joins subunits):
Melatonin (made or released through ASMT) -> MTNR1A (non-protein signaling; PMID 26484897)
Melatonin (made or released through ASMT) -> MTNR1B (non-protein signaling; PMID 26484897)

Ligand-side genes: ASMT (Acetylserotonin O-methyltransferase)
Receptor genes: MTNR1A (Melatonin receptor type 1A); MTNR1B (Melatonin receptor type 1B)